(+)-Reticuline (cpd01426) in ModelSEED biochemistry

formula C19H24NO4, charge 1, mass 329.0; SMILES COc1ccc(C[C@H]2c3cc(O)c(OC)cc3CC[NH+]2C)cc1O; InChIKey BHLYRWXGMIUIHG-HNNXBMFYSA-O

Synonyms: (1S)-1-(3-hydroxy-4-methoxybenzyl)-6-methoxy-2-methyl-1,2,3,4-tetrahydroisoquinolin-7-ol; (1S)-7-hydroxy-1-(3-hydroxy-4-methoxybenzyl)-6-methoxy-2-methyl-1,2,3,4-tetrahydroisoquinolinium; (S)-reticuline; (S)-Reticuline; (S)-reticulinium cation; 1-[(3-hydroxy-4-methoxy-phenyl)methyl]-6-methoxy-2-methyl-1,2,3,4-tetrahydroisoquinolin-7-ol

KEGG C02105; MetaCyc S-RETICULINE; ChEBI 57873

Formed in:
- S-Adenosyl-L-methionine + (S)-3'-Hydroxy-N-methylcoclaurine <=> S-Adenosyl-homocysteine + H+ + (+)-Reticuline (rxn02711, EC 2.1.1.116)
- S-Adenosyl-L-methionine + (S)-Norreticuline <=> S-Adenosyl-homocysteine + H+ + (+)-Reticuline (rxn03526, EC 2.1.1.115)
- 2 H+ + 1,2-Dehydroreticuline => (+)-Reticuline (rxn24652)
- 3 S-Adenosyl-L-methionine + (S)-Norlaudanosoline <=> 3 S-Adenosyl-homocysteine + 3 H+ + (+)-Reticuline (rxn25958)
Consumed in:
- O2 + (+)-Reticuline => H2O2 + H+ + (S)-Scoulerine (rxn02710, EC 1.21.3.3)
- (+)-Reticuline + A <=> 1,2-Dehydroreticuline + AH2 (rxn06501, EC 1.5.-.-)
- (+)-Reticuline => 3 H+ + Isoboldine (rxn12106)
- NADPH + O2 + (+)-Reticuline => 2 H2O + NADP + (S)-Corytuberine (rxn14005, EC 1.14.21.-)
- S-Adenosyl-L-methionine + (+)-Reticuline <=> S-Adenosyl-homocysteine + H+ + Laudanine (rxn14258, EC 2.1.1.-, 2.1.1.291)
- S-Adenosyl-L-methionine + (+)-Reticuline <=> S-Adenosyl-homocysteine + H+ + (-)-Laudanidine (rxn15789, EC 2.1.1.-)
- O2 + (+)-Reticuline + Reduced flavin <=> 2 H2O + H+ + 1,2-Dehydroreticuline + Flavin (rxn40652, EC 1.14.19.54)
- O2 + (+)-Reticuline + Reduced flavin <=> 2 H2O + 2 H+ + Flavin + (S)-Corytuberine (rxn43004, EC 1.14.19.51)
- S-Adenosyl-L-methionine + (+)-Reticuline <=> S-Adenosyl-homocysteine + H+ + (1S)-1-(3-hydroxy-4-methoxybenzyl)-6-methoxy-2,2-dimethyl-1,2,3,4-tetrahydroisoquinolin-7-ol (rxn45957)
- O2 + (+)-Reticuline + reduced [NADPH--hemoprotein reductase] <=> 2 H2O + 2 H+ + (S)-Corytuberine + oxidized [NADPH--hemoprotein reductase] (rxn53168)
- O2 + (+)-Reticuline + reduced [NADPH--hemoprotein reductase] <=> 2 H2O + H+ + 1,2-Dehydroreticuline + oxidized [NADPH--hemoprotein reductase] (rxn54073)
- S-Adenosyl-L-methionine + (+)-Reticuline <=> S-Adenosyl-homocysteine + H+ + (S)-codamine (rxn54679)